Adenosylcobalamin biosynthesis in Azotobacter vinelandii (strain DJ / ATCC BAA-1303)

Class: Cofactor biosynthesis

Member: Cobyric acid synthase, gene cobQ (Avin_33080), UniProt C1DPP2
  Function: Catalyzes amidations at positions B, D, E, and G on adenosylcobyrinic A,C-diamide. NH(2) groups are provided by glutamine, and one molecule of ATP is hydrogenolyzed for each amidation.
  Evidence for the pathway: by sequence model

Sub-pathway: precorrin-2 from uroporphyrinogen III
Step 1 of 1: Siroheme synthase, gene cysG (Avin_28170), UniProt C1DKY7, EC 2.1.1.107, 1.3.1.76, 4.99.1.4
  uroporphyrinogen III + 2 S-adenosyl-L-methionine = precorrin-2 + 2 S-adenosyl-L-homocysteine + H(+) [RHEA:32459]
  precorrin-2 + NAD(+) = sirohydrochlorin + NADH + 2 H(+) [RHEA:15613]
  siroheme + 2 H(+) = sirohydrochlorin + Fe(2+) [RHEA:24360]
  Evidence for the pathway: by sequence model

Sub-pathway: sirohydrochlorin from precorrin-2
Step 1 of 1: Siroheme synthase, gene cysG (Avin_28170), UniProt C1DKY7, EC 2.1.1.107, 1.3.1.76, 4.99.1.4
  uroporphyrinogen III + 2 S-adenosyl-L-methionine = precorrin-2 + 2 S-adenosyl-L-homocysteine + H(+) [RHEA:32459]
  precorrin-2 + NAD(+) = sirohydrochlorin + NADH + 2 H(+) [RHEA:15613]
  siroheme + 2 H(+) = sirohydrochlorin + Fe(2+) [RHEA:24360]
  Evidence for the pathway: by sequence model
